ALDH1A1 (Homo sapiens): relations recorded in Recon X
Pathway Commons derived these pairs by rule from the database's reactions. Any PMIDs belong to those reactions, and may not test the pair.

ALDH1A1 catalyses a step that follows the step catalysed by ADH1A [PMID 9982, 224930, 270680, 427099, 1755855, 1889753 and 26 more]; ADH1B [PMID 9982, 224930, 270680, 427099, 1755855, 1985938 and 19 more]; ADH1C [PMID 9982, 224930, 270680, 427099, 1755855, 1889753 and 30 more]; ADH4 [PMID 9982, 224930, 270680, 427099, 1755855, 1889753 and 30 more]; ADH5 [PMID 2296157, 6487654, 9823300, 11762128, 12071861, 12592711 and 2 more]; ADH6 [PMID 9982, 224930, 270680, 427099, 1755855, 1985938 and 15 more]; ADH7 [PMID 9982, 224930, 270680, 427099, 1755855, 1985938 and 15 more]; ADHFE1 [PMID 2296157, 6487654, 9823300, 11762128, 12071861, 12592711 and 2 more]; AKR1A1 [PMID 11003211, 12616643, 14576493, 19382904, 19382905]; AKR7A2 [PMID 2296157, 6487654, 9823300, 12071861, 15987839]; ALDH1A3 [PMID 5498429, 12616643]; ALDH3A1 [PMID 5498429, 12616643]; ALDH3B1 [PMID 5498429, 12616643]; ALDH3B2 [PMID 5498429, 12616643]; ALDOB [PMID 805723, 2996495, 5353106, 5777313, 6284103, 6298387 and 6 more]; ALDOC [PMID 2996495, 6284103, 6298387, 11434452]; AOC1 [PMID 2071588, 8920635, 9653080, 9884322, 9924972, 10344773 and 4 more]; AOC2 [PMID 4156831, 8920635, 9653080, 9884322, 9924972, 15035803 and 2 more]; AOC3 [PMID 4156831, 8920635, 9653080, 9884322, 9924972, 12586697 and 3 more]; CYP2E1 [PMID 10620320, 10998257, 12616643, 17084996, 17084997, 18845238 and 2 more]; MAOA [PMID 4156831, 8920635, 9653080, 9884322, 9924972, 15035803 and 2 more]; MAOB [PMID 4156831, 8920635, 9653080, 9884322, 9924972, 15035803 and 2 more]; PTGR3 [PMID 2296157, 6487654, 9823300, 11762128, 12071861, 12592711 and 2 more].
ALDH1A1 catalyses a step that precedes the step catalysed by AACS [PMID 10843999, 12616643, 12623130]; ACSS2 [PMID 224930, 10631996, 10843999, 12616643, 12623130]; ACY1 [PMID 9518469, 12616643]; ACY3 [PMID 8252036, 10837925, 12616643]; AQP9 [PMID 2296157, 6487654, 9733774, 12096044, 15987839, 16126913]; CYB5D1 [PMID 2296157, 6487654, 15987839, 18831974]; FAM227B [PMID 448355, 487087, 12586697]; GALK1 [PMID 448355, 487087, 12586697]; LDHA [PMID 2296157, 2440048, 6487654, 11377399, 15240094, 15987839]; LDHAL6A [PMID 2296157, 2440048, 6487654, 11377399, 15240094, 15987839]; LDHAL6B [PMID 2296157, 2440048, 6487654, 11377399, 15240094, 15987839]; LDHB [PMID 2296157, 2440048, 6487654, 11377399, 15240094, 15987839]; LDHD [PMID 2296157, 6487654, 11955284, 12127981, 15987839]; SLC16A3 [PMID 2296157, 6487654, 7835905, 8476015, 9425115, 9508842 and 9 more]; SLC16A7 [PMID 2296157, 6487654, 7835905, 8476015, 9425115, 9508842 and 9 more]; SLC16A8 [PMID 2296157, 6487654, 7835905, 8476015, 9425115, 9508842 and 9 more]; SLC32A1 [PMID 12586697, 12750892, 15383652]; SLC7A9 [PMID 2296157, 6487654, 12616643, 12739169, 15987839]; UEVLD [PMID 2296157, 2440048, 6487654, 11377399, 15240094, 15987839].
ALDH1A1 controls consumption of (R)-lactaldehyde [PMID 2296157, 6487654, 15987839]; (S)-lactaldehyde [PMID 2296157, 6487654, 15987839]; 3-aminopropanal [PMID 12586697]; 4-acetamidobutanal; D-glucurono-6,3-lactone [PMID 3779687]; acetaldehyde [PMID 224930, 10631996, 10998257, 12616643, 18940187, 23220590]; glycolaldehyde [PMID 11434452]; imidazole-4-acetaldehyde [PMID 2071588]; indol-3-ylacetaldehyde [PMID 9884322, 18983992, 18983993]; perillyl aldehyde.
ALDH1A1 controls production of (R)-lactate [PMID 2296157, 6487654, 15987839]; (S)-lactate [PMID 2296157, 6487654, 15987839]; 4-acetamidobutanoate; D-glucarate(2-) [PMID 3779687]; acetate [PMID 12616643]; beta-alanine [PMID 12586697]; glycolate [PMID 11434452]; imidazol-4-ylacetate [PMID 2071588]; indole-3-acetate [PMID 9884322, 18983992, 18983993]; perillic acid.